lead acetate (part 5 of 8)
Rattus norvegicus, Comparative Toxicogenomics Database, MeSH C008261

- [GJA1 protein results in increased uptake of lead acetate] which results in increased cell death, in Choroid Plexus, Epithelial Cells, Cell Line, Transformed (PMID 26926986)
- [lead acetate results in increased abundance of Lead] which results in increased cell death, in Cerebellum, Purkinje Cells (PMID 31708536)
- [[lead acetate results in increased abundance of Lead] which results in increased cell death] which results in decreased expression of CALB2 protein, in Cerebellum, Purkinje Cells (PMID 31708536)
- [[lead acetate results in increased abundance of Lead] which results in increased cell death] which results in decreased expression of PVALB protein, in Cerebellum, Purkinje Cells (PMID 31708536)
- [[lead acetate results in increased abundance of Lead] which results in increased cell death] which results in decreased expression of SLC6A1 protein, in Cerebellum, Purkinje Cells (PMID 31708536)
- lead acetate results in increased cell death, in PC12 Cells (PMID 26797587)
- lead acetate results in increased cell death, in Cerebellum, Purkinje Cells (PMID 25975991)
- Ascorbic Acid inhibits the reaction [lead acetate results in decreased cell population proliferation], in Hematopoietic Stem Cells (PMID 25800560)
- lead acetate results in decreased cell population proliferation, in Epithelial Cells, Cell Line, Transformed (PMID 24316150)
- lead acetate results in decreased cell population proliferation, in Leukocytes (PMID 25800560)
- lead acetate results in decreased cell population proliferation, in Erythrocytes (PMID 25800560)
- lead acetate results in decreased cell population proliferation, in Hematopoietic Stem Cells (PMID 25800560)
- lead acetate promotes the reaction [Zinc Oxide results in decreased cell redox homeostasis], in Thyroid Gland (PMID 34553816)
- lead acetate promotes the reaction [[Zinc Oxide results in decreased cell redox homeostasis] which results in decreased abundance of Antioxidants], in Thyroid Gland (PMID 34553816)
- lead acetate results in decreased cell redox homeostasis, in Thyroid Gland (PMID 34553816)
- [lead acetate results in decreased cell redox homeostasis] which results in decreased abundance of Antioxidants, in Thyroid Gland (PMID 34553816)
- Zinc Oxide promotes the reaction [lead acetate results in decreased cell redox homeostasis], in Thyroid Gland (PMID 34553816)
- Zinc Oxide promotes the reaction [[lead acetate results in decreased cell redox homeostasis] which results in decreased abundance of Antioxidants], in Thyroid Gland (PMID 34553816)
- Deferoxamine inhibits the reaction [[[lead acetate results in increased abundance of Lead] which affects cellular iron ion homeostasis] which results in increased abundance of Iron], in Cochlea, Spiral Ganglion, Neurons, Cells, Cultured (PMID 39276841)
- ferrostatin-1 inhibits the reaction [[[lead acetate results in increased abundance of Lead] which affects cellular iron ion homeostasis] which results in increased abundance of Iron], in Cochlea, Spiral Ganglion, Neurons, Cells, Cultured (PMID 39276841)
- [lead acetate results in increased abundance of Lead] which affects cellular iron ion homeostasis, in Cochlea, Spiral Ganglion, Neurons, Cells, Cultured (PMID 39276841)
- [[lead acetate results in increased abundance of Lead] which affects cellular iron ion homeostasis] which results in increased abundance of Iron, in Cochlea, Spiral Ganglion, Neurons, Cells, Cultured (PMID 39276841)
- benzyloxycarbonylvalyl-alanyl-aspartyl fluoromethyl ketone inhibits the reaction [[lead acetate results in increased abundance of Lead] which results in decreased cellular metabolic process], in Choroid Plexus, Epithelial Cells, Cell Line, Transformed (PMID 36642386)
- Deferoxamine inhibits the reaction [[lead acetate results in increased abundance of Lead] which results in decreased cellular metabolic process], in Cochlea, Spiral Ganglion, Neurons, Cells, Cultured (PMID 39276841)
- ferrostatin-1 inhibits the reaction [[lead acetate results in increased abundance of Lead] which results in decreased cellular metabolic process], in Choroid Plexus, Epithelial Cells, Cell Line, Transformed (PMID 36642386)
- ferrostatin-1 inhibits the reaction [[lead acetate results in increased abundance of Lead] which results in decreased cellular metabolic process], in Cochlea, Spiral Ganglion, Neurons, Cells, Cultured (PMID 39276841)
- [lead acetate results in increased abundance of Lead] which results in decreased cellular metabolic process, in Cerebral Cortex, Microglia, Cells, Cultured (PMID 30476502)
- [lead acetate results in increased abundance of Lead] which results in decreased cellular metabolic process, in Cerebral Cortex, Astrocytes, Cells, Cultured (PMID 30476502)
- [lead acetate results in increased abundance of Lead] which results in decreased cellular metabolic process, in PC12 Cells (PMID 32344020, 39947421)
- [lead acetate results in increased abundance of Lead] which results in decreased cellular metabolic process, in Myocytes, Cardiac, Cell Line (PMID 36925031)
- [lead acetate results in increased abundance of Lead] which results in decreased cellular metabolic process, in Choroid Plexus, Epithelial Cells, Cell Line, Transformed (PMID 36642386)
- [lead acetate results in increased abundance of Lead] which results in decreased cellular metabolic process, in Cochlea, Spiral Ganglion, Neurons, Cells, Cultured (PMID 39276841)
- MIR106B mRNA affects the reaction [[lead acetate results in increased abundance of Lead] which results in decreased cellular metabolic process], in PC12 Cells (PMID 32344020)
- necrostatin-1 inhibits the reaction [[lead acetate results in increased abundance of Lead] which results in decreased cellular metabolic process], in Choroid Plexus, Epithelial Cells, Cell Line, Transformed (PMID 36642386)
- NFE2L2 protein affects the reaction [[lead acetate results in increased abundance of Lead] which results in decreased cellular metabolic process], in Cerebral Cortex, Microglia, Cells, Cultured (PMID 30476502)
- Ro 31-8220 promotes the reaction [[lead acetate results in increased abundance of Lead] which results in decreased cellular metabolic process], in Myocytes, Cardiac, Cell Line (PMID 36925031)
- Tetradecanoylphorbol Acetate inhibits the reaction [[lead acetate results in increased abundance of Lead] which results in decreased cellular metabolic process], in Myocytes, Cardiac, Cell Line (PMID 36925031)
- XIAP protein affects the reaction [MIR106B mRNA affects the reaction [[lead acetate results in increased abundance of Lead] which results in decreased cellular metabolic process]], in PC12 Cells (PMID 32344020)
- lead acetate results in increased cellular senescence, in Hematopoietic Stem Cells (PMID 25800560)
- [sodium arsenite co-treated with lead acetate co-treated with Cadmium Chloride] results in decreased central nervous system myelin maintenance, in Corpus Callosum (PMID 23680456)
- [sodium arsenite co-treated with lead acetate co-treated with Cadmium Chloride] results in decreased central nervous system myelin maintenance, in Optic Nerve (PMID 23680456)
- lead acetate affects chemical synaptic transmission, in Hippocampus, Neurons, Cells, Cultured (PMID 30121340)
- [lead acetate results in increased abundance of Lead] which affects chemical synaptic transmission, in Hippocampus, Neurons, Cells, Cultured (PMID 31785328)
- Roscovitine inhibits the reaction [lead acetate affects chemical synaptic transmission], in Hippocampus, Neurons, Cells, Cultured (PMID 30121340)
- lead acetate results in decreased cholesterol biosynthetic process, in Cerebral Cortex (PMID 29908845)
- lead acetate results in decreased cholesterol biosynthetic process, in Hippocampus (PMID 29908845)
- lead acetate results in decreased cholesterol homeostasis, in Plasma (PMID 30251767)
- [lead acetate results in decreased cholesterol homeostasis] which results in decreased abundance of Cholesterol, HDL, in Plasma (PMID 30251767)
- [lead acetate results in decreased cholesterol homeostasis] which results in increased abundance of Cholesterol, LDL, in Plasma (PMID 30251767)
- [lead acetate results in decreased cholesterol homeostasis] which results in increased abundance of Cholesterol, VLDL, in Plasma (PMID 30251767)
- Plant Oils inhibits the reaction [lead acetate results in decreased cholesterol homeostasis], in Plasma (PMID 30251767)
- Plant Oils inhibits the reaction [[lead acetate results in decreased cholesterol homeostasis] which results in decreased abundance of Cholesterol, HDL], in Plasma (PMID 30251767)
- Plant Oils inhibits the reaction [[lead acetate results in decreased cholesterol homeostasis] which results in increased abundance of Cholesterol, LDL], in Plasma (PMID 30251767)
- Plant Oils inhibits the reaction [[lead acetate results in decreased cholesterol homeostasis] which results in increased abundance of Cholesterol, VLDL], in Plasma (PMID 30251767)
- coenzyme Q10 inhibits the reaction [[lead acetate affects cholesterol metabolic process] which results in increased abundance of Cholesterol], in Serum (PMID 33856607)
- lead acetate affects cholesterol metabolic process, in Serum (PMID 33856607)
- [lead acetate affects cholesterol metabolic process] which results in increased abundance of Cholesterol, in Serum (PMID 33856607)
- [lead acetate results in increased abundance of Lead] which results in decreased chromatin organization, in Hippocampus, Neurons (PMID 30905827)
- [Cadmium Chloride co-treated with lead acetate co-treated with manganese chloride] results in increased creatinine catabolic process, in Serum (PMID 27599793)
- lead acetate results in increased creatinine catabolic process, in Serum (PMID 27599793)
- coenzyme Q10 inhibits the reaction [[lead acetate affects creatinine metabolic process] which results in increased abundance of Creatinine], in Serum (PMID 32116774)
- lead acetate affects creatinine metabolic process, in Serum (PMID 30980911, 32116774)
- [lead acetate affects creatinine metabolic process] which results in increased abundance of Creatinine, in Serum (PMID 30980911, 32116774)
- sodium bisulfide inhibits the reaction [[lead acetate affects creatinine metabolic process] which results in increased abundance of Creatinine], in Serum (PMID 30980911)
- sodium boranocarbonate inhibits the reaction [[lead acetate affects creatinine metabolic process] which results in increased abundance of Creatinine], in Serum (PMID 30980911)
- Ascorbic Acid inhibits the reaction [[lead acetate results in increased abundance of Lead] which results in decreased dendrite development], in Cerebellum, Purkinje Cells (PMID 31708536)
- [lead acetate results in increased abundance of Lead] which results in decreased dendrite development, in Cerebellum, Purkinje Cells (PMID 31708536)
- [[lead acetate results in increased abundance of Lead] which affects dendritic spine development] which results in decreased dendritic spine, in CA1 Region, Hippocampal (PMID 39947421)
- [[lead acetate results in increased abundance of Lead] which affects dendritic spine development] which results in decreased dendritic spine, in CA3 Region, Hippocampal (PMID 39947421)
- [[lead acetate results in increased abundance of Lead] which affects dendritic spine development] which results in decreased dendritic spine, in Dentate Gyrus (PMID 39947421)
- asarone inhibits the reaction [[lead acetate results in increased abundance of Lead] which results in decreased dendritic spine development], in CA1 Region, Hippocampal, Dentate Gyrus, Neurons, Dendrites (PMID 27936013)
- [lead acetate results in increased abundance of Lead] which affects dendritic spine development, in CA1 Region, Hippocampal (PMID 39947421)
- [lead acetate results in increased abundance of Lead] which affects dendritic spine development, in CA3 Region, Hippocampal (PMID 39947421)
- [lead acetate results in increased abundance of Lead] which affects dendritic spine development, in Dentate Gyrus (PMID 39947421)
- [lead acetate results in increased abundance of Lead] which results in decreased dendritic spine development, in CA1 Region, Hippocampal, Dentate Gyrus, Neurons, Dendrites (PMID 27936013)
- [lead acetate results in increased abundance of Lead] which results in decreased dendritic spine maintenance, in CA1 Region, Hippocampal, Pyramidal Cells (PMID 30738087)
- [lead acetate results in increased abundance of Lead] which results in decreased dendritic spine maintenance, in Dentate Gyrus, Pyramidal Cells (PMID 30738087)
- 5,7,3',4'-tetramethylluteolin inhibits the reaction [[lead acetate results in increased detection of oxidative stress] which results in increased abundance of Lipid Peroxides], in Cerebral Cortex (PMID 32208856)
- 5,7,3',4'-tetramethylluteolin inhibits the reaction [[lead acetate results in increased detection of oxidative stress] which results in increased abundance of Nitric Oxide], in Cerebral Cortex (PMID 32208856)
- coenzyme Q10 inhibits the reaction [[lead acetate results in increased detection of oxidative stress] which results in decreased abundance of Glutathione], in Kidney (PMID 32116774)
- coenzyme Q10 inhibits the reaction [[lead acetate results in increased detection of oxidative stress] which results in increased abundance of Malondialdehyde], in Kidney (PMID 32116774)
- coenzyme Q10 inhibits the reaction [[lead acetate results in increased detection of oxidative stress] which results in increased abundance of Nitric Oxide], in Kidney (PMID 32116774)
- lead acetate affects detection of oxidative stress, in Liver (PMID 24293362)
- [lead acetate co-treated with Cadmium Chloride] results in increased detection of oxidative stress, in Liver (PMID 24184865)
- [lead acetate co-treated with Cadmium Chloride] results in increased detection of oxidative stress, in Kidney (PMID 24184865)
- [lead acetate results in increased abundance of Lead] which results in increased detection of oxidative stress, in Brain (PMID 35398025)
- lead acetate results in increased detection of oxidative stress, in Kidney (PMID 32116774)
- lead acetate results in increased detection of oxidative stress, in Testis (PMID 36807407, 37471654)
- lead acetate results in increased detection of oxidative stress, in Cerebral Cortex (PMID 32208856)
- [lead acetate results in increased detection of oxidative stress] which results in decreased abundance of Glutathione, in Kidney (PMID 32116774)
- [lead acetate results in increased detection of oxidative stress] which results in decreased abundance of Glutathione, in Testis (PMID 37471654)
- [lead acetate results in increased detection of oxidative stress] which results in increased abundance of Lipid Peroxides, in Cerebral Cortex (PMID 32208856)
- [lead acetate results in increased detection of oxidative stress] which results in increased abundance of Malondialdehyde, in Kidney (PMID 32116774)
- [lead acetate results in increased detection of oxidative stress] which results in increased abundance of Malondialdehyde, in Testis (PMID 36807407, 37471654)
- [lead acetate results in increased detection of oxidative stress] which results in increased abundance of Nitric Oxide, in Kidney (PMID 32116774)
- [lead acetate results in increased detection of oxidative stress] which results in increased abundance of Nitric Oxide, in Cerebral Cortex (PMID 32208856)
- naringenin inhibits the reaction [[lead acetate results in increased detection of oxidative stress] which results in increased abundance of Malondialdehyde], in Testis (PMID 36807407)
- lead acetate results in increased DNA catabolic process, endonucleolytic, in Lymphocytes (PMID 26078282)
- [Silymarin co-treated with Succimer] inhibits the reaction [lead acetate results in increased DNA catabolic process, endonucleolytic], in Lymphocytes (PMID 26078282)
- Silymarin inhibits the reaction [lead acetate results in increased DNA catabolic process, endonucleolytic], in Lymphocytes (PMID 26078282)
- Succimer inhibits the reaction [lead acetate results in increased DNA catabolic process, endonucleolytic], in Lymphocytes (PMID 26078282)
- [geraniol affects the susceptibility to lead acetate] which results in increased DNA modification, in Liver (PMID 28817314)
- [[geraniol affects the susceptibility to lead acetate] which results in increased DNA modification] which results in increased abundance of 8-Hydroxy-2'-Deoxyguanosine, in Liver (PMID 28817314)
- lead acetate promotes the reaction [Zinc Oxide results in increased DNA modification], in Thyroid Gland (PMID 34553816)
- lead acetate promotes the reaction [[Zinc Oxide results in increased DNA modification] which results in increased abundance of 8-Hydroxy-2'-Deoxyguanosine], in Thyroid Gland (PMID 34553816)
- lead acetate results in increased DNA modification, in Liver (PMID 28817314)
- lead acetate results in increased DNA modification, in Thyroid Gland (PMID 34553816)
- [lead acetate results in increased DNA modification] which results in increased abundance of 8-Hydroxy-2'-Deoxyguanosine, in Liver (PMID 28817314)
- [lead acetate results in increased DNA modification] which results in increased abundance of 8-Hydroxy-2'-Deoxyguanosine, in Thyroid Gland (PMID 34553816)
- Zinc Oxide promotes the reaction [lead acetate results in increased DNA modification], in Thyroid Gland (PMID 34553816)
- Zinc Oxide promotes the reaction [[lead acetate results in increased DNA modification] which results in increased abundance of 8-Hydroxy-2'-Deoxyguanosine], in Thyroid Gland (PMID 34553816)
- ferulic acid inhibits the reaction [lead acetate results in increased dopamine biosynthetic process], in Corpus Striatum (PMID 25322819)
- lead acetate results in decreased dopamine biosynthetic process, in Brain (PMID 2604901)
- lead acetate results in increased dopamine biosynthetic process, in Corpus Striatum (PMID 25322819)
- Vitamin E inhibits the reaction [lead acetate results in decreased dopamine biosynthetic process], in Brain (PMID 2604901)
- 3-nitropropionic acid promotes the reaction [[[lead acetate results in increased abundance of Lead] which results in increased drinking behavior] which results in increased uptake of Ethanol] (PMID 31550440)
- Amitrole inhibits the reaction [[[lead acetate results in increased abundance of Lead] which results in increased drinking behavior] which results in increased uptake of Ethanol] (PMID 31550440)
- Cyanamide promotes the reaction [[[lead acetate results in increased abundance of Lead] which results in increased drinking behavior] which results in increased uptake of Ethanol] (PMID 31550440)
- lead acetate affects drinking behavior (PMID 33862172)
- [lead acetate results in increased abundance of Lead] which results in increased drinking behavior (PMID 31550440)
- [[lead acetate results in increased abundance of Lead] which results in increased drinking behavior] which results in increased uptake of Ethanol (PMID 31550440)
- lead acetate affects eating behavior (PMID 33862172)
- [lead acetate results in increased abundance of Lead] which results in decreased endoplasmic reticulum organization, in Hippocampus, Neurons (PMID 30905827)
- Cholecalciferol inhibits the reaction [lead acetate results in decreased epithelial structure maintenance], in Testis (PMID 34051273)
- epigallocatechin gallate inhibits the reaction [lead acetate results in decreased epithelial structure maintenance], in Seminiferous Tubules (PMID 31054310)
- lead acetate results in decreased epithelial structure maintenance, in Seminiferous Tubules (PMID 31054310)
- lead acetate results in decreased epithelial structure maintenance, in Testis (PMID 34051273)
- lead acetate affects erythrocyte homeostasis, in Blood (PMID 22534743)
- [Zinc co-treated with Iron co-treated with Calcium] inhibits the reaction [lead acetate affects erythrocyte homeostasis], in Blood (PMID 22534743)
- lead acetate promotes the reaction [sodium arsenite results in decreased estradiol 17-beta-dehydrogenase activity], in Testis (PMID 30510688)
- lead acetate results in decreased estradiol 17-beta-dehydrogenase activity, in Testis (PMID 30510688)
- sodium arsenite promotes the reaction [lead acetate results in decreased estradiol 17-beta-dehydrogenase activity], in Testis (PMID 30510688)
- [lead acetate results in increased abundance of Lead] which results in increased exosomal secretion, in Urine (PMID 36840722)
- [[lead acetate results in increased abundance of Lead] which results in increased exosomal secretion] which results in increased expression of CD63 protein, in Urine (PMID 36840722)
- [[lead acetate results in increased abundance of Lead] which results in increased exosomal secretion] which results in increased expression of TSG101 protein, in Urine (PMID 36840722)
- lead acetate affects exploration behavior, in Brain (PMID 36539177)
- [lead acetate results in increased abundance of Lead] which results in increased extracellular exosome assembly, in T-Lymphocytes (PMID 36840722)
- [lead acetate results in increased abundance of Lead] which results in increased ferroptosis, in Choroid Plexus, Epithelial Cells, Cell Line, Transformed (PMID 36642386)
- epigallocatechin gallate inhibits the reaction [lead acetate results in decreased flagellated sperm motility], in Semen (PMID 31054310)
- lead acetate results in decreased flagellated sperm motility, in Semen (PMID 31054310)
- [lead acetate results in increased abundance of Lead] which results in decreased gap junction channel activity, in Myocytes, Cardiac, Cell Line (PMID 33242459)
- [lead acetate co-treated with Cadmium Chloride] results in decreased glutathione biosynthetic process, in Kidney (PMID 24184865)
- [lead acetate co-treated with Cadmium Chloride] results in decreased glutathione biosynthetic process, in Liver (PMID 24184865)
- lead acetate results in decreased glutathione biosynthetic process, in Cerebellum (PMID 25322819)
- lead acetate results in decreased glutathione biosynthetic process, in Hippocampus (PMID 25322819)
- lead acetate results in decreased glutathione biosynthetic process, in Corpus Striatum (PMID 25322819)
- lead acetate results in decreased glutathione biosynthetic process, in Kidney (PMID 30980911)
- [lead acetate results in decreased glutathione biosynthetic process] which results in decreased abundance of Glutathione, in Kidney (PMID 30980911)
- [lead acetate results in increased abundance of Lead] which results in decreased glutathione biosynthetic process, in Cerebral Cortex, Microglia, Cells, Cultured, Intracellular Space (PMID 30476502)
- sodium bisulfide inhibits the reaction [[lead acetate results in decreased glutathione biosynthetic process] which results in decreased abundance of Glutathione], in Kidney (PMID 30980911)
- sodium boranocarbonate inhibits the reaction [[lead acetate results in decreased glutathione biosynthetic process] which results in decreased abundance of Glutathione], in Kidney (PMID 30980911)
- Curcumin inhibits the reaction [lead acetate results in increased glutathione catabolic process], in Brain, Hippocampus (PMID 25496357)
- lead acetate results in increased glutathione catabolic process, in Brain, Hippocampus (PMID 25496357)
- tannic acid inhibits the reaction [lead acetate results in increased glutathione catabolic process], in Brain, Hippocampus (PMID 25496357)
- lead acetate results in decreased glutathione derivative biosynthetic process, in Testis (PMID 23274417)
- 5,7,3',4'-tetramethylluteolin inhibits the reaction [[lead acetate affects glutathione metabolic process] which results in decreased abundance of Glutathione], in Cerebral Cortex (PMID 32208856)
- Ascorbic Acid inhibits the reaction [[[lead acetate results in increased abundance of Lead] which affects glutathione metabolic process] which results in decreased abundance of Glutathione], in Cerebellum, Synaptosomes (PMID 32407874)
- Cholecalciferol inhibits the reaction [lead acetate results in increased glutathione metabolic process], in Testis (PMID 34051273)
- Cholecalciferol inhibits the reaction [[lead acetate results in increased glutathione metabolic process] which results in decreased abundance of Glutathione], in Testis (PMID 34051273)
- Deferoxamine inhibits the reaction [[[lead acetate results in increased abundance of Lead] which affects glutathione metabolic process] which results in decreased abundance of Glutathione], in Cochlea, Spiral Ganglion, Neurons, Cells, Cultured (PMID 39276841)
- ferrostatin-1 inhibits the reaction [[[lead acetate results in increased abundance of Lead] which affects glutathione metabolic process] which results in decreased abundance of Glutathione], in Cochlea, Spiral Ganglion, Neurons, Cells, Cultured (PMID 39276841)
- lead acetate affects glutathione metabolic process, in Neocortex, Mitochondria (PMID 22197700)
- lead acetate affects glutathione metabolic process, in Hippocampus, Mitochondria (PMID 22197700)
- lead acetate affects glutathione metabolic process, in Hippocampus, Cytoplasm (PMID 22197700)
- lead acetate affects glutathione metabolic process, in Testis (PMID 23274417, 37471654)
- lead acetate affects glutathione metabolic process, in Plasma (PMID 30251767)
- lead acetate affects glutathione metabolic process, in Cerebral Cortex (PMID 32208856)
- [lead acetate affects glutathione metabolic process] which affects the abundance of Glutathione, in Plasma (PMID 30251767)
- [lead acetate affects glutathione metabolic process] which results in decreased abundance of Glutathione, in Neocortex, Mitochondria (PMID 22197700)
- [lead acetate affects glutathione metabolic process] which results in decreased abundance of Glutathione, in Hippocampus, Mitochondria (PMID 22197700)
- [lead acetate affects glutathione metabolic process] which results in decreased abundance of Glutathione, in Hippocampus, Cytoplasm (PMID 22197700)
- [lead acetate affects glutathione metabolic process] which results in decreased abundance of Glutathione, in Testis (PMID 23274417, 37471654)
- [lead acetate affects glutathione metabolic process] which results in decreased abundance of Glutathione, in Cerebral Cortex (PMID 32208856)
- [lead acetate affects glutathione metabolic process] which results in increased abundance of Glutathione Disulfide, in Testis (PMID 23274417)
- lead acetate results in decreased glutathione metabolic process, in Blood (PMID 24970117)
- lead acetate results in decreased glutathione metabolic process, in Tissues (PMID 24970117)
- [lead acetate results in increased abundance of Lead] which affects glutathione metabolic process, in Cerebellum, Synaptosomes (PMID 32407874)
- [lead acetate results in increased abundance of Lead] which affects glutathione metabolic process, in Serum (PMID 35752206)
- [lead acetate results in increased abundance of Lead] which affects glutathione metabolic process, in Brain (PMID 35307918)
- [lead acetate results in increased abundance of Lead] which affects glutathione metabolic process, in Choroid Plexus, Epithelial Cells, Cell Line, Transformed (PMID 36642386)
- [lead acetate results in increased abundance of Lead] which affects glutathione metabolic process, in Cochlea, Spiral Ganglion, Neurons, Cells, Cultured (PMID 39276841)
- [[lead acetate results in increased abundance of Lead] which affects glutathione metabolic process] which results in decreased abundance of Glutathione, in Cerebellum, Synaptosomes (PMID 32407874)
- [[lead acetate results in increased abundance of Lead] which affects glutathione metabolic process] which results in decreased abundance of Glutathione, in Serum (PMID 35752206)
- [[lead acetate results in increased abundance of Lead] which affects glutathione metabolic process] which results in decreased abundance of Glutathione, in Brain (PMID 35307918)
